Relations of Homo sapiens DDX39A in Comparative Toxicogenomics Database, through Pathway Commons
This database curates links between chemicals and genes. Its gene-to-gene pairs are inferred by rule, often only because both genes are linked to the same chemical, so the cited papers may not show a direct effect.

DDX39A has its expression controlled by FGF2 [PMID 37664457]; INS [PMID 28628672].
DDX39A is affected by (-)-epigallocatechin 3-gallate [PMID 31195006]; 3-isobutyl-1-methyl-7H-xanthine [PMID 28628672]; Copper [PMID 24690739]; Dasatinib [PMID 20579391]; FR900359 [PMID 37730182]; N(alpha)-methyl-L-tryptophan [PMID 31054353]; aflatoxin B1 [PMID 19770486, 27153756, 30157460]; all-trans-retinoic acid [PMID 16249480]; amiodarone [PMID 19774075]; atrazine [PMID 22378314]; benzo[a]pyrene [PMID 27901495, 30157460]; benzo[a]pyrene diol epoxide I [PMID 20382639]; bis(2-ethylhexyl) phthalate [PMID 31163220]; bisphenol A [PMID 28628672, 33376534, 37567409]; caffeine [PMID 31195006, 35688186]; calcitriol [PMID 21592394]; carbamazepine [PMID 25979313]; cisplatin [PMID 20540955]; copper(II) sulfate [PMID 19549813]; coumestrol [PMID 19167446]; cyclosporin A [PMID 20106945, 25562108]; deoxynivalenol [PMID 31863870, 35307453]; dexamethasone [PMID 28628672]; diazinon [PMID 22964155]; dicrotophos [PMID 28302478].
DDX39A is affected by disulfiram [PMID 24690739]; doxorubicin [PMID 29803840]; fulvestrant [PMID 31601247]; indometacin [PMID 28628672]; ivermectin [PMID 32959892]; nickel atom [PMID 24768652, 25583101]; piroxicam [PMID 21858171]; quercetin [PMID 21632981]; ribonucleotide; sodium arsenite [PMID 28595984, 34032870]; testosterone [PMID 21592394]; valproic acid [PMID 17292431, 23179753, 25979313].